Sulfhydryl Compounds
Homo sapiens, Comparative Toxicogenomics Database, MeSH D013438

Sulfhydryl Compounds analog binds to protein:
- CA1, CA2 (PMID 17059166)

Interactions in context:
- Sulfhydryl Compounds analog binds to and results in decreased activity of CA9 protein (PMID 17059166)
- Sulfhydryl Compounds inhibits the reaction [Copper promotes the reaction [Ascorbic Acid results in decreased activity of PON1 protein]] (PMID 15104111)

Effects on cell and tissue processes:
- 4-Nitroquinoline-1-oxide promotes the reaction [[Glucose results in decreased cell redox homeostasis] which results in decreased abundance of Sulfhydryl Compounds], in Hep G2 Cells (PMID 32942007)
- [4-Nitroquinoline-1-oxide results in decreased cell redox homeostasis] which results in decreased abundance of Sulfhydryl Compounds, in Hep G2 Cells (PMID 32942007)
- [[4-Nitroquinoline-1-oxide results in increased susceptibility to Glucose] which affects cell redox homeostasis] which results in increased abundance of Sulfhydryl Compounds, in Liver, Hepatocytes, Cell Line, Tumor (PMID 32942007)
- Ascorbic Acid inhibits the reaction [[sodium arsenite results in decreased cell redox homeostasis] which results in decreased abundance of Sulfhydryl Compounds], in Bronchi, Epithelial Cells, Cell Line, Transformed (PMID 33388378)
- Carnosine inhibits the reaction [[cupric chloride results in decreased cell redox homeostasis] which results in decreased abundance of Sulfhydryl Compounds], in Erythrocytes (PMID 32745495)
- [chlorite results in decreased cell redox homeostasis] which results in decreased abundance of Sulfhydryl Compounds, in Erythrocytes (PMID 27478981)
- [cupric chloride results in decreased cell redox homeostasis] which results in decreased abundance of Sulfhydryl Compounds, in Erythrocytes (PMID 32745495)
- [Glucose results in decreased cell redox homeostasis] which results in decreased abundance of Sulfhydryl Compounds, in Hep G2 Cells (PMID 32942007)
- [phenanthrene results in decreased cell redox homeostasis] which results in decreased abundance of Sulfhydryl Compounds, in Neutrophils, Cells, Cultured (PMID 20238386)
- protocatechualdehyde inhibits the reaction [[sodium arsenite results in decreased cell redox homeostasis] which results in decreased abundance of Sulfhydryl Compounds], in Erythrocytes (PMID 29732668)
- [sodium arsenite results in decreased cell redox homeostasis] which results in decreased abundance of Sulfhydryl Compounds, in Erythrocytes (PMID 29732668)
- [sodium arsenite results in decreased cell redox homeostasis] which results in decreased abundance of Sulfhydryl Compounds, in Bronchi, Epithelial Cells, Cell Line, Transformed (PMID 33388378)
- TET1 protein inhibits the reaction [[sodium arsenite results in decreased cell redox homeostasis] which results in decreased abundance of Sulfhydryl Compounds], in Bronchi, Epithelial Cells, Cell Line, Transformed (PMID 33388378)
- TET2 protein inhibits the reaction [[sodium arsenite results in decreased cell redox homeostasis] which results in decreased abundance of Sulfhydryl Compounds], in Bronchi, Epithelial Cells, Cell Line, Transformed (PMID 33388378)
- Chalcones inhibits the reaction [[tert-Butylhydroperoxide results in decreased chemical homeostasis] which results in decreased abundance of Sulfhydryl Compounds], in Serum (PMID 32289290)
- [tert-Butylhydroperoxide results in decreased chemical homeostasis] which results in decreased abundance of Sulfhydryl Compounds, in Serum (PMID 32289290)
- [sodium bisulfide results in increased hydrogen sulfide biosynthetic process] which results in increased abundance of Sulfhydryl Compounds, in Skin, Fibroblasts, Cells, Cultured (PMID 30055191)
- 1,2-Dihydroxybenzene-3,5-Disulfonic Acid Disodium Salt inhibits the reaction [[Doxorubicin affects regulation of cellular response to oxidative stress] which results in decreased abundance of Sulfhydryl Compounds], in Lung, Epithelial Cells, Cell Line, Tumor (PMID 26607004)
- 1,2-Dihydroxybenzene-3,5-Disulfonic Acid Disodium Salt inhibits the reaction [[Doxorubicin affects regulation of cellular response to oxidative stress] which results in decreased abundance of Sulfhydryl Compounds], in Hep G2 Cells (PMID 26607004)
- 1,2-Dihydroxybenzene-3,5-Disulfonic Acid Disodium Salt inhibits the reaction [[doxorubicin-transferrin conjugate affects regulation of cellular response to oxidative stress] which results in decreased abundance of Sulfhydryl Compounds], in Lung, Epithelial Cells, Cell Line, Tumor (PMID 26607004)
- 1,2-Dihydroxybenzene-3,5-Disulfonic Acid Disodium Salt inhibits the reaction [[doxorubicin-transferrin conjugate affects regulation of cellular response to oxidative stress] which results in decreased abundance of Sulfhydryl Compounds], in Hep G2 Cells (PMID 26607004)
- [Doxorubicin affects regulation of cellular response to oxidative stress] which results in decreased abundance of Sulfhydryl Compounds, in Lung, Epithelial Cells, Cell Line, Tumor (PMID 26607004)
- [Doxorubicin affects regulation of cellular response to oxidative stress] which results in decreased abundance of Sulfhydryl Compounds, in Hep G2 Cells (PMID 26607004)
- [doxorubicin-transferrin conjugate affects regulation of cellular response to oxidative stress] which results in decreased abundance of Sulfhydryl Compounds, in Lung, Epithelial Cells, Cell Line, Tumor (PMID 26607004)
- [doxorubicin-transferrin conjugate affects regulation of cellular response to oxidative stress] which results in decreased abundance of Sulfhydryl Compounds, in Hep G2 Cells (PMID 26607004)
- [nickel chloride results in increased sulfur compound metabolic process] which results in decreased abundance of Sulfhydryl Compounds, in Skin, Fibroblasts, Cells, Cultured (PMID 30055191)
- sodium bisulfide inhibits the reaction [[nickel chloride results in increased sulfur compound metabolic process] which results in decreased abundance of Sulfhydryl Compounds], in Skin, Fibroblasts, Cells, Cultured (PMID 30055191)
